Text mining of the figure suggests these Homo sapiens genes: PLA2G1B, PLA2G2A, PLA2G6, PLA2G3, PLA2G5, PLA2G7, PLA2G10, PLA2G12A, PLA2G12B, PLA2G2C, PLA2G2D, PLA2G2E, PLA2G2F, PLA2G4A, PLA2G4C, PLA2G4D, CUX1, LOX, COX8A, CPOX, COX5A, COX5B, COX6C, COX7C, COX4I1, COX4I2, COX6A1, COX6A2, COX6B1, COX6B2, COX7A1, COX7A2, COX7B, COX7B2, COX8C, CYP2B6, MPO

Caption: Simplified schema illustrating generation of lipid mediators. In the traditional pathway, Ca2+ ions trigger phospholipase A2 (PLA2) activation leading to the accumulation of lysophospholipids (lyso-PLs) and polyunsaturated fatty acids (FAs), which can undergo enzymatic oxygenation by cyclooxygenases (COX) and lipoxygenases (LOX) to yield lipid mediators. In the mitochondrial pathway, cytochrome c (cyt c) catalyzes peroxidation of CL, which can be hydrolyzed by mitochondrial Ca2+-independent iPLA2γ and release oxygenated polyunsaturated FA (FAox).
Paper: Deciphering of mitochondrial cardiolipin oxidative signaling in cerebral ischemia-reperfusion. Jing Ji, et al. J Cereb Blood Flow Metab. 2015 Feb;35(2):319-328. PMC4426750, F1
Pathway figure: Generation of lipid mediators
